MNXR177879: inositol phosphorylceramide mannosyltransferase

Reaction: GDP + MIPC = GDP-alpha-D-mannose + IPC
Not balanced or not checked.
Compounds:
- GDP (MNXM1103285; chebi:58189), C10H12N5O11P2, charge -3, SMILES NC1=NC2=C(N=CN2[C@@H]2O[C@H](COP(=O)([O-])OP(=O)([O-])[O-])[C@@H](O)[C@H]2O)C(=O)N1
- MIPC (MNXM727369; seedM:cpd27455), C32H60NO18P*, charge -1, SMILES [*][C@H](O)C(=O)N[C@@H](COP(=O)([O-])O[C@@H]1[C@H](O)[C@H](O)[C@@H](O)[C@H](O)[C@H]1O[C@@H]1O[C@H](CO)[C@@H](O)[C@H](O)[C@@H]1O)[C@H](O)[C@H](O)CCCCCCCCCCCCCC
- GDP-alpha-D-mannose (MNXM1104188; chebi:57527), C16H23N5O16P2, charge -2, SMILES NC1=NC2=C(N=CN2[C@@H]2O[C@H](COP(=O)([O-])OP(=O)([O-])O[C@H]3O[C@H](CO)[C@@H](O)[C@H](O)[C@@H]3O)[C@@H](O)[C@H]2O)C(=O)N1
- IPC (MNXM738383; seedM:cpd27295), C47H91NO13P*2, charge -1, SMILES [*]CCCCCCCCCCCCCCCCCCCCC[C@H](O)C(=O)N[C@@H](COP(=O)([O-])O[C@@H]1[C@H](O)[C@H](O)[C@@H](O)[C@H](O)[C@H]1O)[C@H](O)[C@H](O)CCCCCCCCCCCCCC[*]
EC numbers: 2.4.1.-

The same reaction in each source database:
- ModelSEED rxn26749 (inositol phosphorylceramide mannosyltransferase; RXN3O-663.c): GDP-mannose + IPC = GDP + MIPC
